[(3S)-4-octanoyl-5-oxooxolan-3-yl]methyl phosphate (cpd32704) in ModelSEED biochemistry

formula C13H21O7P, charge -2, mass 320.278; SMILES CCCCCCCC(=O)[C@@H]1C(=O)OC[C@H]1COP(=O)([O-])[O-]; InChIKey GLHGVIZLPUQMJE-CMPLNLGQSA-L

Synonyms: [(3S,4R)-4-(octanoyl)-5-oxooxolan-3-yl]methyl phosphate

MetaCyc CPD1UA-44

Consumed in:
- H2O + [(3S)-4-octanoyl-5-oxooxolan-3-yl]methyl phosphate => Phosphate + (4R)-4-(hydroxymethyl)-3-octanoyloxolan-2-one (rxn40900)
- NADP + [(3S)-4-octanoyl-5-oxooxolan-3-yl]methyl phosphate => NADPH + H+ + (4-octanoyl-5-oxo-2H-furan-3-yl)methyl phosphate (rxn47225)